SCF-rpm-1 ubiquitin ligase complex
Organism: Caenorhabditis elegans
Complex Portal accession: CPX-958

SCF-rpm-1 is a member of the SCF (Skp1-Cullin-F-box) E3 ubiquitin ligase family, in which the F-box protein, rpm-1, forms the substrate recognition subunit. The complex mediates the ubiquitination and subsequent proteasomal degradation of target proteins. The complex is formed at presynaptic periactive zones along dorsal and ventral nerve cords and targets proteins such as scd-2, an ALK tyrosine kinase receptor, to stabilize synapse formation. Required for the restriction and/or maturation of synapses in GABAergic neuromuscular junction (NMJ) presynaptic neurons.

Gene Ontology: regulation of synapse maturation (GO:0090128); ubiquitin protein ligase activity (GO:0061630); ubiquitin-dependent protein catabolic process (GO:0006511); SCF ubiquitin ligase complex (GO:0019005)

Components:
skr-1 (Skp1-related protein, UniProt G5ECU1)
cul-1 (Cullin-1, UniProt Q17389)
rpm-1 (E3 ubiquitin-protein ligase rpm-1, UniProt Q17551)
fsn-1 (F-box/SPRY domain-containing protein 1, UniProt Q18223)

EC: 2.3.2.27
Evidence: biological system reconstruction evidence based on inference from background scientific knowledge used in manual assertion (ECO:0005547)
References: PMID 15208641